1,6-anhydro-N-acetylmuramate degradation in Microcystis aeruginosa (strain NIES-843 / IAM M-2473)

Class: Amino-sugar metabolism

Member: Anhydro-N-acetylmuramic acid kinase, gene anmK (MAE_42630), UniProt B0JSC7, EC 2.7.1.170
  1,6-anhydro-N-acetyl-beta-muramate + ATP + H2O = N-acetyl-D-muramate 6-phosphate + ADP + H(+) [RHEA:24952]
  Evidence for the pathway: by sequence model
